Reaction: Periplasmic O antigen group O:44 repeat unit on undecaprenyl diphosphate carrier [side 1] = Periplasmic O antigen group O:44 repeat unit on undecaprenyl diphosphate carrier [side 2]
Mass and charge balanced. Transport between compartments.
Compounds:
- Periplasmic O antigen group O:44 repeat unit on undecaprenyl diphosphate carrier (MNXM1094371; biggM:udcdpglcnac_a1_3_gal_b1_3_glcnac_a1_4_glc_a1_6_glc)

The same reaction in each source database:
- BiGG: Periplasmic O antigen group O:44 repeat unit on undecaprenyl diphosphate carrier [periplasm] = Periplasmic O antigen group O:44 repeat unit on undecaprenyl diphosphate carrier [cytosol]

Names: O antigen group O:44 flippase

Source identifiers: BiGG OA44F
MetaNetX MNXR159960
